Reaction catalysed:
- uridine(27/28) in mitochondrial tRNA = pseudouridine(27/28) in mitochondrial tRNA
Rhea reactions: uridine(27/28) in mitochondrial tRNA = pseudouridine(27/28) in mitochondrial tRNA (RHEA:42560)

Swiss-Prot proteins (1 in 1 organisms):
- Saccharomyces cerevisiae (strain ATCC 204508 / S288c) (Baker's yeast): PUS2 (P53167)

This is EC 5.4.99.44, mitochondrial tRNA pseudouridine(27/28) synthase.
Class: Isomerases (EC 5.-.-.-) > Intramolecular transferases (EC 5.4.-.-) > Transferring other groups (EC 5.4.99.-)
Comments:
- The mitochondrial enzyme Pus2p is specific for position 27 or 28 in mitochondrial tRNA.
